Organism: Homo sapiens
Category: Metabolite Pathway / Metabolic

Summary
O-Sulfotyrosine belongs to the class of organic compounds known as phenylalanine and derivatives. Phenylalanine and derivatives are compounds containing phenylalanine or a derivative thereof resulting from a reaction of phenylalanine at the amino group or the carboxy group, or from the replacement of any hydrogen of glycine by a heteroatom. O-Sulfotyrosine has been identified as a potential plasma biomarker of reduced kidney function in early chronic kidney disease (CKD), end stage renal disease (ESRD), and hemodialytic clearance. Human plasma levels of O-sulfotyrosine were reported to be influenced by genetic variants in the gene ARSA which codes for the enzyme arylsulfatase A. Tyrosine sulfation is a posttranslational modification where a sulfate group is added to a tyrosine residue of a protein molecule. Secreted proteins and extracellular parts of membrane proteins that pass through the Golgi apparatus may be sulfated. Sulfation is catalyzed by tyrosylprotein sulfotransferase (TPST) in the Golgi apparatus.

Proteins
Phenylalanine-4-hydroxylase (PAH, P00439); Protein-tyrosine sulfotransferase 1 (TPST1, O60507)

Compounds and other labels in the diagram
Adenosine 3',5'-diphosphate; Dihydrobiopterin; Hydrogen; L-Phenylalanine; L-Tyrosine; Oxygen; Sulfate; Tetrahydrobiopterin; Water

References
PMID 26317986, PMID 34986597, PMID 31048706, PMID 24816252, PMID 2986678, PMID 15489334, PMID 2461704, PMID 16859706, PMID 9501187

Pathway: Metabolism and Physiological Effects of O-Sulfotyrosine (SMP0126811, PW128415)